# Citalopram alcohol
KEGG compound C16611

Properties:
* Formula: C19H18FNO2
* Exact mass: 311.1322
* Mol weight: 311.35

Cross-references:
* PubChem: 51090937
* ChEBI: 80606
* NIKKAJI: J2.804.062H
